# D-glucose:NADP+ 1-oxidoreductase
KEGG reaction R00301

[Equation]
D-Glucose + NADP+ <=> D-Glucono-1,4-lactone + NADPH + H+

[Compounds]
  NADPH (C00005, C21H30N7O17P3)
  NADP+ (C00006, C21H29N7O17P3)
  D-Glucose (C00031, C6H12O6)
  H+ (C00080, H)
  D-Glucono-1,4-lactone (C03107, C6H10O6)

[Substrate-product pairs]
  NADPH / NADP+ (RC00001)
  D-Glucose / D-Glucono-1,4-lactone (RC00161)

[Enzymes]
  glucose 1-dehydrogenase (NADP+) (EC 1.1.1.119)

[Comment]
  possibly intermediate (, see R07147)
